MNXR153913: 3-Dehydrocholic acid ABC bile acid transporter

Reaction: 3-Dehydrocholic acid [side 1] + H(+) [side 2] + ADP [side 2] + phosphate [side 2] = 3-Dehydrocholic acid [side 2] + ATP [side 2] + H2O [side 2]
Mass and charge balanced. Transport between compartments.
Compounds:
- 3-Dehydrocholic acid (MNXM1091751; biggM:3dhchol)
- H(+) (MNXM1; mnx:PROTON), H, charge 1, SMILES [H+]
- ADP (MNXM40333; chebi:456216), C10H12N5O10P2, charge -3, SMILES NC1=NC=NC2=C1N=CN2[C@@H]1O[C@H](COP(=O)([O-])OP(=O)([O-])[O-])[C@@H](O)[C@H]1O
- phosphate (MNXM9; chebi:43474), HO4P, charge -2, SMILES [H]OP(=O)([O-])[O-]
- ATP (MNXM3; chebi:30616), C10H12N5O13P3, charge -4, SMILES NC1=NC=NC2=C1N=CN2[C@@H]1O[C@H](COP(=O)([O-])OP(=O)([O-])OP(=O)([O-])[O-])[C@@H](O)[C@H]1O
- H2O (WATER; mnx:WATER), H2O, charge 0, SMILES [H]O[H]

The same reaction in each source database:
- BiGG 3DHCHOLabc (3-Dehydrocholic acid ABC bile acid transporter): ADP C10H12N5O10P2 [cytosol] + H+ [cytosol] + Phosphate [cytosol] + 3-Dehydrocholic acid; 3oxo-7alpha,12alpha-Dihydroxy-5beta-cholan-24-oic acid [extracellular] = ATP C10H12N5O13P3 [cytosol] + H2O H2O [cytosol] + 3-Dehydrocholic acid; 3oxo-7alpha,12alpha-Dihydroxy-5beta-cholan-24-oic acid [cytosol]
